Respiratory Insufficiency
Organism: Homo sapiens
Source: DisGeNet, disease

Members (12):
- CACNA1S, FBLN5, IFT80, IGF1R, MAPT, MECP2, MGME1, OPRM1, PDYN, PLAT, SLC23A1, TRH